Cobalamin regulon
Clostridium difficile 630, RegPrecise 3

Biological process: Cobalamin biosynthesis
Effector: Adenosylcobalamin
Regulator family: RF00174
Regulog: Cobalamin - Clostridiaceae
Regulator type: RNA regulatory element
Size: 25 genes in 3 operons
Method: comparative genomics reconstruction; positions are relative to the first gene's start codon

Regulated operons:
- cbiM-cbiN-cbiQ-cbiO. Element: AAATATATAATATTA... at -373 (score 102.8). Genes: cbiM (CD0324): Substrate-specific component CbiM of cobalt ECF transporter; cbiN (CD0325): Additional substrate-specific component CbiN of cobalt ECF transporter; cbiQ (CD0326): Transmembrane component CbiQ of energizing module of cobalt ECF transporter; cbiO (CD0327): ATPase component CbiO of energizing module of cobalt ECF transporter.
- btuF1-btuC1-btuD1. Element: TAAATTAAAATAATA... at -401 (score 107.1). Genes: btuF1 (CD2999): Vitamin B12 ABC transporter, B12-binding component BtuF; btuC1 (CD2998): Vitamin B12 ABC transporter, permease component BtuC; btuD1 (CD2997): Vitamin B12 ABC transporter, ATPase component BtuD.
- cbiP-cbiA-cbiB-cobD-pduX-cbiC-cbiD-cbiE-cbiT-cbiF-cbiG-cbiH-cbiJ-cbiKL-hemC-cobA-hemD-hemB-cysG3. Element: GAATATTAGATTAAA... at -295 (score 102.1). Genes: cbiP (CD3435): Cobyric acid synthase; cbiA (CD3434): Cobyrinic acid A,C-diamide synthase; cbiB (CD3433): Adenosylcobinamide-phosphate synthase; cobD (CD3432): L-threonine 3-O-phosphate decarboxylase (EC 4.1.1.81); pduX (CD3431): Threonine kinase in B12 biosynthesis; cbiC (CD3430): Cobalt-precorrin-8x methylmutase (EC 5.4.1.2); cbiD (CD3429): Cobalt-precorrin-6 synthase, anaerobic; cbiE (CD3428): Cobalt-precorrin-6y C5-methyltransferase (EC 2.1.1.-); cbiT (CD3427): Cobalt-precorrin-6y C15-methyltransferase [decarboxylating] (EC 2.1.1.-); cbiF (CD3426): Cobalt-precorrin-4 C11-methyltransferase (EC 2.1.1.133); cbiG (CD3425): Cobalamin biosynthesis protein CbiG; cbiH (CD3424): Cobalt-precorrin-3b C17-methyltransferase; cbiJ (CD3423): Cobalt-precorrin-6x reductase (EC 1.3.1.54); cbiKL (CD3422): Sirohydrochlorin cobaltochelatase CbiK (EC 4.99.1.3) / Cobalt-precorrin-2 C20-methyltransferase (EC 2.1.1.130); hemC (CD3421): Porphobilinogen deaminase (EC 2.5.1.61); cobA-hemD (CD3420): Uroporphyrinogen-III methyltransferase (EC 2.1.1.107) / Uroporphyrinogen-III synthase (EC 4.2.1.75); hemB (CD3419): Porphobilinogen synthase (EC 4.2.1.24); cysG3 (CD3418): Siroheme synthase / Precorrin-2 oxidase (EC 1.3.1.76).
